fenoxycarb
Helicoverpa armigera, Comparative Toxicogenomics Database, MeSH C052034

Fenoxycarb results in decreased expression of mRNA:
- AGO1, AGO2, CASP1, CASP5, DCR-2, DICER1 (PMID 36424349)

Fenoxycarb results in increased expression of mRNA:
- BIRC5 (PMID 36424349)

Effects on cell and tissue processes:
- [fenoxycarb results in increased viral life cycle] which results in increased viral DNA genome replication (PMID 36424349)
- fenoxycarb results in increased viral life cycle (PMID 36424349)
